RPP38
Type: protein
Organism: Homo sapiens
Identifier: P78345
Protein name: Ribonuclease P protein subunit p38

Targets:
- RPP38 is a component of Nucleolar ribonuclease P complex (complex). PMID 30454648
- RPP38 is a component of Ribonuclease MRP complex (complex). PMID 40413743